Myct1 (MGI:MGI:1915882)
Organism: Mus musculus
Type: Gene Ontology causal activity model

Annotated activities:
- Myct1 has no recorded molecular function [GO_REF:0000015]
- Myct1 acts causally upstream of or within hematopoietic stem cell homeostasis [PMID 26880577]